A drug

## Properties
- Component: Neostigmine methylsulfate, Atropine sulfate

## Efficacy
- Muscle relaxant antagonist, Parasympathomimetic

Name of this drug: Neostigmine methylsulfate and atropine sulfate
KEGG drug D09186
Also called: Atvagoreverse (TN)

## Classification
- Anatomical Therapeutic Chemical (ATC) classification > N NERVOUS SYSTEM > N07 OTHER NERVOUS SYSTEM DRUGS > N07A PARASYMPATHOMIMETICS > N07AA Anticholinesterases > N07AA51 Neostigmine, combinations
- Therapeutic category of drugs in Japan > 1  Agents affecting nervous system and sensory organs > 12  Agents affecting peripheral nervous system > 123  Autonomic nervous system agents > 1233  Neostigmines

## Comment
- Therapeutic category: 1233
- ATC code: N07AA51
- Product: D09186<JP>

## Cross-references
- PubChem: 96025866
